Regulation of programmed necrotic cell death enabled by tp63 Drer
Organism: Danio rerio
Type: Gene Ontology causal activity model
Gene products: tp63

Activities:
1. activity of tp63 [mutant phenotype: PMID 37070724]
   is causally upstream of or within regulation of programmed necrotic cell death [mutant phenotype: PMID 37070724]
Other statements:
- molecular_function
- regulation of programmed necrotic cell death
- tp63